Category: ADIPO-PAQR;Other_receptors
Organism: Homo sapiens
Source: Almen2009, classes

Members (9):
1. ADIPOR1, ADIPOR2, MMD, MMD2, PAQR3, PAQR4, PAQR5, PAQR7, PAQR9